Curated chemical-gene interactions, Comparative Toxicogenomics Database
Organism: Oryctolagus cuniculus

Interactions in context:
- the compound inhibits the reaction [Dietary Fats results in increased expression of CXCL10 mRNA] (PMID 29372034)
- the compound inhibits the reaction [Dietary Fats results in increased expression of CXCL10 protein] (PMID 29372034)
- the compound inhibits the reaction [Dietary Fats results in increased expression of IFNG mRNA] (PMID 29372034)
- the compound inhibits the reaction [Dietary Fats results in increased expression of IFNG protein] (PMID 29372034)
- the compound inhibits the reaction [Dietary Fats results in increased expression of IL6 protein] (PMID 29372034)
- the compound inhibits the reaction [Dietary Fats results in increased expression of MMP9 protein] (PMID 29372034)
- the compound inhibits the reaction [Dietary Fats results in increased expression of RELA protein] (PMID 29372034)
- the compound inhibits the reaction [Dietary Fats results in increased expression of TNF protein] (PMID 29372034)

Effects on cell and tissue processes:
- the compound inhibits the reaction [[Dietary Fats affects cholesterol homeostasis] which affects the abundance of Cholesterol, HDL], in Serum (PMID 29372034)
- the compound inhibits the reaction [[Dietary Fats affects cholesterol homeostasis] which affects the abundance of Cholesterol, LDL], in Serum (PMID 29372034)
- the compound inhibits the reaction [[Dietary Fats affects triglyceride homeostasis] which affects the abundance of Triglycerides], in Serum (PMID 29372034)

Compound: protosappanin A (MeSH C090723)
